Nitrogen Metabolism in Escherichia coli S88
Subsystem of iECS88_1305, a genome-scale metabolic model of Escherichia coli S88. It holds 9 reactions and 14 genes.

1. Allantoinase (ALLTN), EC 3.5.2.5
   Allantoin + H2O -> Allantoate + H+  (cytosol)
   Genes: allB [ECS88_0511]

2. NADH:flavorubredoxin oxidoreductase (NHFRBO), EC 1.7.1.14
   H+ + NADH + 2 Nitric oxide -> H2O + Nitrous oxide + NAD+  (cytosol)
   Genes: norV [ECS88_2973] and norW [ECS88_2974]

3. Nitrate reductase (Ubiquinol-8) (NO3R1bpp)
   Nitrate [periplasm] + Ubiquinol-8 [cytosol] -> H2O [periplasm] + Nitrite [periplasm] + Ubiquinone-8 [cytosol]
   Genes: (napB [ECS88_2350] and napA [ECS88_2353]) and napC [ECS88_2349] and napG [ECS88_2352] and napH [ECS88_2351]

4. Nitrite Reductase (Ubiquinole-8, periplasm) (NTRIR3pp)
   2 H+ [periplasm] + Nitrite [periplasm] + 3 Ubiquinol-8 [cytosol] -> 2 H2O [periplasm] + Ammonium [periplasm] + 3 Ubiquinone-8 [cytosol]
   Genes: nrfA [ECS88_4563] and nrfB [ECS88_4564] and nrfC [ECS88_4565] and nrfD [ECS88_4566]

5. Nitrite Reductase (Menaquinole-8, periplasm) (NTRIR4pp)
   2 H+ [periplasm] + 3 Menaquinol 8 [cytosol] + Nitrite [periplasm] -> 2 H2O [periplasm] + 3 Menaquinone 8 [cytosol] + Ammonium [periplasm]
   Genes: nrfA [ECS88_4563] and nrfB [ECS88_4564] and nrfC [ECS88_4565] and nrfD [ECS88_4566]

6. Nitrate reductase (Menaquinol-8) (periplasm) (NO3R2bpp), EC 1.7.99.4
   Menaquinol 8 [cytosol] + Nitrate [periplasm] -> H2O [periplasm] + Menaquinone 8 [cytosol] + Nitrite [periplasm]
   Genes: (napB [ECS88_2350] and napA [ECS88_2353]) and napC [ECS88_2349]

7. Nitric oxide dioxygenase (NODOx), EC 1.14.12.17
   NADH + 2 Nitric oxide + 2 O2 -> H+ + NAD+ + 2 Nitrate  (cytosol)
   Genes: hmp [ECS88_2723]

8. Nitric oxide dioxygenase (NODOy), EC 1.14.12.17
   NADPH + 2 Nitric oxide + 2 O2 -> H+ + NADP+ + 2 Nitrate  (cytosol)
   Genes: hmp [ECS88_2723]

9. Ureidoglycolate hydrolase (UGLYCH), EC 3.5.3.19, 3.5.1.116
   H2O + 2 H+ + (-)-Ureidoglycolate -> CO2 + Glyoxylate + 2 Ammonium  (cytosol)
   Genes: allA [ECS88_0504]

Genes: allB, norV, norW, napB, napA, napC, napG, napH, hmp, nrfA, nrfB, nrfC, nrfD, allA